MitoTEMPO
Homo sapiens, Comparative Toxicogenomics Database, MeSH C555916

MitoTEMPO results in increased expression of protein:
- BCL2L1 (PMID 37451322)
- CS (PMID 29729358)

MitoTEMPO results in decreased expression of protein:
- MT-ND1 (PMID 35202708)

Interactions in context:
- MitoTEMPO inhibits the reaction [Chlorpyrifos results in increased expression of APAF1 protein] (PMID 26435000)
- MitoTEMPO inhibits the reaction [[Cadmium Chloride results in increased abundance of Cadmium] which results in decreased expression of ARG1 mRNA] (PMID 32917723)
- MitoTEMPO inhibits the reaction [Carbon Tetrachloride results in decreased expression of ATP6 protein] (PMID 35202708)
- MitoTEMPO inhibits the reaction [Chlorpyrifos results in increased expression of BAD protein] (PMID 26435000)
- MitoTEMPO inhibits the reaction [Carbon Tetrachloride results in increased expression of BAX protein] (PMID 35202708)
- MitoTEMPO inhibits the reaction [Glucose results in increased expression of BAX protein] (PMID 31115753)
- MitoTEMPO inhibits the reaction [Carbon Tetrachloride results in decreased expression of BCL2 protein] (PMID 35202708)
- MitoTEMPO inhibits the reaction [Glucose results in decreased expression of BCL2 protein] (PMID 31115753)
- MitoTEMPO inhibits the reaction [Doxorubicin results in increased expression of BECN1 protein] (PMID 29729358)
- MitoTEMPO inhibits the reaction [[Cadmium Chloride co-treated with Lipopolysaccharides] results in increased cleavage of CASP1 protein] (PMID 26809137)
- MitoTEMPO inhibits the reaction [Chlorpyrifos results in increased expression of CASP1 protein] (PMID 26435000)
- MitoTEMPO inhibits the reaction [Cobalt results in increased expression of CASP1 protein modified form] (PMID 32805375)
- MitoTEMPO inhibits the reaction [tetrachlorobenzoquinone results in increased secretion of CASP1 protein modified form] (PMID 26901245)
- MitoTEMPO inhibits the reaction [bisphenol S results in increased activity of CASP3 protein] (PMID 39793866)
- MitoTEMPO inhibits the reaction [Carbon Tetrachloride results in increased cleavage of CASP3 protein] (PMID 35202708)
- MitoTEMPO inhibits the reaction [Chlorpyrifos results in increased expression of CASP3 protein] (PMID 26435000)
- MitoTEMPO inhibits the reaction [Colistin results in increased activity of CASP3 protein] (PMID 35378205)
- MitoTEMPO inhibits the reaction [Glucose results in increased activity of CASP3 protein] (PMID 31115753)
- MitoTEMPO inhibits the reaction [linderalactone results in increased cleavage of CASP3 protein] (PMID 33066004)
- MitoTEMPO inhibits the reaction [linderalactone results in increased cleavage of CASP7 protein] (PMID 33066004)
- MitoTEMPO inhibits the reaction [linderalactone results in increased cleavage of CASP8 protein] (PMID 33066004)
- MitoTEMPO inhibits the reaction [Carbon Tetrachloride results in increased cleavage of CASP9 protein] (PMID 35202708)
- MitoTEMPO inhibits the reaction [Chlorpyrifos results in increased expression of CASP9 protein] (PMID 26435000)
- MitoTEMPO inhibits the reaction [Colistin results in increased activity of CASP9 protein] (PMID 35378205)
- MitoTEMPO inhibits the reaction [linderalactone results in increased cleavage of CASP9 protein] (PMID 33066004)
- MitoTEMPO inhibits the reaction [Doxorubicin results in decreased expression of CS protein] (PMID 29729358)
- MitoTEMPO inhibits the reaction [[IL1B protein co-treated with Oligomycins] results in increased expression of CXCL8 protein] (PMID 24609059)
- MitoTEMPO inhibits the reaction [Oligomycins results in increased expression of CXCL8 protein] (PMID 24609059)
- MitoTEMPO inhibits the reaction [Glucose results in increased expression of CYCS protein] (PMID 31115753)
- MitoTEMPO inhibits the reaction [Carbon Tetrachloride results in decreased expression of CYTB protein] (PMID 35202708)
- MitoTEMPO inhibits the reaction [Benomyl results in increased expression of DDIT3 protein] (PMID 27784618)
- MitoTEMPO inhibits the reaction [Carbon Tetrachloride results in increased expression of DNM1L protein] (PMID 35202708)
- MitoTEMPO inhibits the reaction [trifloxystrobin results in increased phosphorylation of DNM1L protein] (PMID 27853101)
- MitoTEMPO inhibits the reaction [Benomyl results in increased expression of EIF2AK3 protein] (PMID 27784618)
- MitoTEMPO inhibits the reaction [Benomyl results in increased expression of ERN1 protein] (PMID 27784618)
- MitoTEMPO inhibits the reaction [Carbon Tetrachloride results in increased expression of FIS1 protein] (PMID 35202708)
- MitoTEMPO inhibits the reaction [[Cadmium Chloride results in increased abundance of Cadmium] which results in increased expression of HIF1A protein] (PMID 32917723)
- MitoTEMPO inhibits the reaction [Benomyl results in increased expression of HSPA5 protein] (PMID 27784618)
- MitoTEMPO inhibits the reaction [tetrachlorobenzoquinone results in increased expression of ICAM1 protein] (PMID 26901245)
- MitoTEMPO inhibits the reaction [[Cadmium Chloride results in increased abundance of Cadmium] which results in decreased expression of IL10 mRNA] (PMID 32917723)
- MitoTEMPO inhibits the reaction [[Cadmium Chloride co-treated with Lipopolysaccharides] results in increased cleavage of IL1B protein] (PMID 26809137)
- MitoTEMPO inhibits the reaction [Chlorpyrifos results in increased secretion of IL1B protein] (PMID 26435000)
- MitoTEMPO inhibits the reaction [Cobalt results in increased expression of IL1B protein modified form] (PMID 32805375)
- MitoTEMPO inhibits the reaction [tetrachlorobenzoquinone results in increased expression of IL1B protein] (PMID 26901245)
- MitoTEMPO inhibits the reaction [tetrachlorobenzoquinone results in increased secretion of IL1B protein modified form] (PMID 26901245)
- MitoTEMPO inhibits the reaction [[Tetradecanoylphorbol Acetate co-treated with Adenosine Triphosphate] results in increased secretion of IL1B protein] (PMID 24158569)
- MitoTEMPO inhibits the reaction [[Tetradecanoylphorbol Acetate co-treated with nickel chloride] results in increased secretion of IL1B protein] (PMID 24158569)
- MitoTEMPO inhibits the reaction [Amsacrine results in decreased phosphorylation of MAPK1 protein] (PMID 37451322)
- MitoTEMPO inhibits the reaction [Benzo(a)pyrene results in increased phosphorylation of MAPK1 protein] (PMID 33421718)
- MitoTEMPO inhibits the reaction [Amsacrine results in decreased phosphorylation of MAPK3 protein] (PMID 37451322)
- MitoTEMPO inhibits the reaction [Benzo(a)pyrene results in increased phosphorylation of MAPK3 protein] (PMID 33421718)
- MitoTEMPO inhibits the reaction [Carbon Tetrachloride results in decreased expression of MFN1 protein] (PMID 35202708)
- MitoTEMPO inhibits the reaction [MPO protein results in increased chemical synthesis of Hypochlorous Acid] (PMID 34085520)
- MitoTEMPO inhibits the reaction [MPO protein results in increased degradation of Hydrogen Peroxide] (PMID 34085520)
- MitoTEMPO inhibits the reaction [Benzo(a)pyrene results in increased expression of MUC5AC mRNA] (PMID 33421718)
- MitoTEMPO inhibits the reaction [Benzo(a)pyrene results in increased expression of MUC5AC protein] (PMID 33421718)
- MitoTEMPO inhibits the reaction [Chlorpyrifos results in increased expression of NLRP3 protein] (PMID 26435000)
- MitoTEMPO inhibits the reaction [tetrachlorobenzoquinone results in increased expression of and results in decreased ubiquitination of NLRP3 protein] (PMID 26901245)
- MitoTEMPO inhibits the reaction [[Cadmium Chloride results in increased abundance of Cadmium] which results in increased expression of NOS2 mRNA] (PMID 32917723)
- MitoTEMPO inhibits the reaction [Doxorubicin results in decreased expression of NRF1 protein] (PMID 29729358)
- MitoTEMPO inhibits the reaction [Benomyl results in increased expression of ORMDL3 protein] (PMID 27784618)
- MitoTEMPO inhibits the reaction [linderalactone results in increased cleavage of PARP1 protein] (PMID 33066004)
- MitoTEMPO inhibits the reaction [[Cadmium Chloride results in increased abundance of Cadmium] which results in decreased expression of PDGFB mRNA] (PMID 32917723)
- MitoTEMPO inhibits the reaction [[Cadmium Chloride results in increased abundance of Cadmium] which results in increased expression of PFKFB3 protein] (PMID 32917723)
- MitoTEMPO inhibits the reaction [Doxorubicin results in increased expression of PINK1 protein] (PMID 29729358)
- MitoTEMPO inhibits the reaction [trifloxystrobin results in increased expression of PINK1 protein] (PMID 27853101)
- MitoTEMPO inhibits the reaction [[Cadmium Chloride results in increased abundance of Cadmium] which results in decreased expression of PPARG protein] (PMID 32917723)
- MitoTEMPO inhibits the reaction [Doxorubicin results in decreased expression of PPARGC1A protein] (PMID 29729358)
- MitoTEMPO inhibits the reaction [Doxorubicin results in increased expression of PRKN protein] (PMID 29729358)
- MitoTEMPO inhibits the reaction [trifloxystrobin results in increased expression of PRKN protein] (PMID 27853101)
- MitoTEMPO inhibits the reaction [Particulate Matter results in increased expression of PTGS2 mRNA] (PMID 28495310)
- MitoTEMPO inhibits the reaction [Chlorpyrifos results in increased expression of PYCARD protein] (PMID 26435000)
- MitoTEMPO inhibits the reaction [[Cadmium Chloride results in increased abundance of Cadmium] which affects the localization of RELA protein] (PMID 32917723)
- MitoTEMPO inhibits the reaction [tetrachlorobenzoquinone results in increased expression of SELE protein] (PMID 26901245)
- MitoTEMPO inhibits the reaction [Doxorubicin results in decreased expression of SQSTM1 protein] (PMID 29729358)
- MitoTEMPO inhibits the reaction [[Cadmium Chloride results in increased abundance of Cadmium] which results in increased phosphorylation of and affects the localization of STAT1 protein] (PMID 32917723)
- MitoTEMPO inhibits the reaction [[Cadmium Chloride results in increased abundance of Cadmium] which results in decreased phosphorylation of STAT6 protein] (PMID 32917723)
- MitoTEMPO inhibits the reaction [Doxorubicin results in decreased expression of TFAM protein] (PMID 29729358)
- MitoTEMPO inhibits the reaction [[Cadmium Chloride results in increased abundance of Cadmium] which results in decreased expression of TGFB1 mRNA] (PMID 32917723)
- MitoTEMPO inhibits the reaction [lipopolysaccharide, Escherichia coli O111 B4 results in increased expression of TLR4 protein] (PMID 21767162)
- MitoTEMPO inhibits the reaction [[Cadmium Chloride results in increased abundance of Cadmium] which results in increased expression of TNF mRNA] (PMID 32917723)
- MitoTEMPO inhibits the reaction [tetrachlorobenzoquinone results in increased expression of VCAM1 protein] (PMID 26901245)
- MitoTEMPO inhibits the reaction [Doxorubicin results in decreased expression of VDAC1 protein] (PMID 29729358)

Effects on cell and tissue processes:
- MitoTEMPO inhibits the reaction [Carbon Tetrachloride results in increased apoptotic process], in Liver, Cell Line (PMID 35202708)
- MitoTEMPO inhibits the reaction [Chlorpyrifos results in increased apoptotic process], in Skin, Keratinocytes, Cell Line (PMID 26435000)
- MitoTEMPO inhibits the reaction [[Carbon Tetrachloride affects ATP metabolic process] which results in decreased abundance of Adenosine Triphosphate], in Liver, Cell Line, Intracellular Space (PMID 35202708)
- MitoTEMPO inhibits the reaction [aristolochic acid I results in increased cell chemotaxis], in Hep G2 Cells (PMID 39426658)
- MitoTEMPO inhibits the reaction [Doxorubicin results in decreased cell growth], in Heart Ventricles, Myocytes, Cardiac, Cell Line (PMID 29729358)
- MitoTEMPO inhibits the reaction [bisphenol S results in decreased cellular metabolic process], in Human Umbilical Vein Endothelial Cells (PMID 39793866)
- MitoTEMPO inhibits the reaction [Carbon Tetrachloride results in decreased cellular metabolic process], in Liver, Cell Line (PMID 35202708)
- MitoTEMPO inhibits the reaction [[Vehicle Emissions results in increased abundance of Particulate Matter] which results in decreased cellular metabolic process], in A549 Cells (PMID 37832483)
- MitoTEMPO inhibits the reaction [[Vehicle Emissions results in increased abundance of Particulate Matter] which results in decreased cellular metabolic process], in Bronchi, Epithelial Cells, Cell Line, Transformed (PMID 37832483)
- MitoTEMPO inhibits the reaction [3-(2'-deoxy-beta-D-erythro-pentofuranosyl)pyrimido(1,2-alpha)purin-10(3H)-one results in increased DNA modification], in Colon, Cell Line, Tumor, Mitochondria, Chromosomes (PMID 29438559)
- MitoTEMPO inhibits the reaction [3-(2'-deoxy-beta-D-erythro-pentofuranosyl)pyrimido(1,2-alpha)purin-10(3H)-one results in increased DNA modification], in HEK293 Cells, Mitochondria, Chromosomes (PMID 29438559)
- MitoTEMPO inhibits the reaction [3-(2'-deoxy-beta-D-erythro-pentofuranosyl)pyrimido(1,2-alpha)purin-10(3H)-one results in increased DNA modification], in Hep G2 Cells, Mitochondria, Chromosomes (PMID 29438559)
- MitoTEMPO inhibits the reaction [Antimycin A promotes the reaction [3-(2'-deoxy-beta-D-erythro-pentofuranosyl)pyrimido(1,2-alpha)purin-10(3H)-one results in increased DNA modification]], in Colon, Cell Line, Tumor, Mitochondria, Chromosomes (PMID 29438559)
- MitoTEMPO inhibits the reaction [Rotenone promotes the reaction [3-(2'-deoxy-beta-D-erythro-pentofuranosyl)pyrimido(1,2-alpha)purin-10(3H)-one results in increased DNA modification]], in Colon, Cell Line, Tumor, Mitochondria, Chromosomes (PMID 29438559)
- MitoTEMPO inhibits the reaction [Rotenone promotes the reaction [3-(2'-deoxy-beta-D-erythro-pentofuranosyl)pyrimido(1,2-alpha)purin-10(3H)-one results in increased DNA modification]], in HEK293 Cells, Mitochondria, Chromosomes (PMID 29438559)
- MitoTEMPO inhibits the reaction [Rotenone promotes the reaction [3-(2'-deoxy-beta-D-erythro-pentofuranosyl)pyrimido(1,2-alpha)purin-10(3H)-one results in increased DNA modification]], in Hep G2 Cells, Mitochondria, Chromosomes (PMID 29438559)
- MitoTEMPO inhibits the reaction [2,4-Dinitrophenol results in increased entry of bacterium into host cell], in Colon, Epithelial Cells, Cell Line, Tumor (PMID 28450277)
- MitoTEMPO inhibits the reaction [Glucose results in increased glutathione metabolic process], in Human Umbilical Vein Endothelial Cells (PMID 31115753)
- MitoTEMPO inhibits the reaction [[Glucose results in increased glutathione metabolic process] which results in decreased abundance of Glutathione], in Human Umbilical Vein Endothelial Cells (PMID 31115753)
- MitoTEMPO inhibits the reaction [[Carbon Tetrachloride affects hydrogen peroxide metabolic process] which results in increased abundance of Hydrogen Peroxide], in Liver, Cell Line, Intracellular Space (PMID 35202708)
- MitoTEMPO inhibits the reaction [[Carbon Tetrachloride affects hydrogen peroxide metabolic process] which results in increased abundance of Hydrogen Peroxide], in Liver, Cell Line (PMID 35202708)
- MitoTEMPO inhibits the reaction [[Cadmium Chloride results in increased abundance of Cadmium] which results in increased lactic acid secretion], in THP-1 Cells, Macrophages (PMID 32917723)
- MitoTEMPO inhibits the reaction [Carbon Tetrachloride results in increased mitochondrial depolarization], in Liver, Cell Line, Mitochondria (PMID 35202708)
- MitoTEMPO inhibits the reaction [Carbon Tetrachloride affects mitochondrion organization], in Liver, Cell Line, Mitochondria (PMID 35202708)
- MitoTEMPO inhibits the reaction [oligomycin A results in increased negative regulation of ATP biosynthetic process], in HeLa Cells (PMID 28942281)
- MitoTEMPO inhibits the reaction [Glucose results in increased negative regulation of mitochondrial membrane potential], in Human Umbilical Vein Endothelial Cells, Mitochondria (PMID 31115753)
- MitoTEMPO inhibits the reaction [Glucose results in increased negative regulation of superoxide dismutase activity], in Human Umbilical Vein Endothelial Cells (PMID 31115753)
- MitoTEMPO inhibits the reaction [[bisphenol S affects nitric oxide metabolic process] which results in decreased abundance of Nitric Oxide], in Human Umbilical Vein Endothelial Cells (PMID 39793866)
- MitoTEMPO inhibits the reaction [Amsacrine results in increased positive regulation of apoptotic process], in K562 Cells (PMID 37451322)
- MitoTEMPO inhibits the reaction [Colistin results in increased positive regulation of apoptotic process], in A549 Cells (PMID 35378205)
- MitoTEMPO inhibits the reaction [Glucose results in increased positive regulation of apoptotic process], in Human Umbilical Vein Endothelial Cells (PMID 31115753)
- MitoTEMPO inhibits the reaction [linderalactone results in increased positive regulation of apoptotic process], in Ovary, Cell Line, Tumor (PMID 33066004)
- MitoTEMPO inhibits the reaction [linderalactone results in increased positive regulation of cysteine-type endopeptidase activity involved in apoptotic process], in Ovary, Cell Line, Tumor (PMID 33066004)
- MitoTEMPO inhibits the reaction [[2,4-Dinitrophenol results in increased response to symbiotic bacterium] which results in increased positive regulation of ERK1 and ERK2 cascade], in Colon, Epithelial Cells, Cell Line, Tumor (PMID 28450277)
- MitoTEMPO inhibits the reaction [Amsacrine results in increased positive regulation of mitochondrial depolarization], in K562 Cells (PMID 37451322)
- MitoTEMPO inhibits the reaction [[Cadmium Chloride co-treated with Lipopolysaccharides] results in increased positive regulation of NLRP3 inflammasome complex assembly], in Human Umbilical Vein Endothelial Cells (PMID 26809137)
- MitoTEMPO inhibits the reaction [Particulate Matter results in increased positive regulation of prostaglandin biosynthetic process], in Synovial Membrane, Fibroblasts, Cells, Cultured (PMID 28495310)
- MitoTEMPO inhibits the reaction [[Particulate Matter results in increased positive regulation of prostaglandin biosynthetic process] which results in increased chemical synthesis of Dinoprostone], in Synovial Membrane, Fibroblasts, Cells, Cultured (PMID 28495310)
- MitoTEMPO inhibits the reaction [[2,4-Dinitrophenol results in increased response to symbiotic bacterium] which results in increased positive regulation of reactive oxygen species biosynthetic process], in Colon, Epithelial Cells, Cell Line, Tumor (PMID 28450277)
- MitoTEMPO inhibits the reaction [Amsacrine results in increased positive regulation of reactive oxygen species biosynthetic process], in K562 Cells (PMID 37451322)
- MitoTEMPO inhibits the reaction [arecoline 1-oxide results in increased positive regulation of reactive oxygen species biosynthetic process], in Liver, Cell Line (PMID 29964313)
- MitoTEMPO inhibits the reaction [Colistin results in increased positive regulation of reactive oxygen species biosynthetic process], in A549 Cells, Mitochondria (PMID 35378205)
- MitoTEMPO inhibits the reaction [Glucose results in increased positive regulation of reactive oxygen species biosynthetic process], in Human Umbilical Vein Endothelial Cells, Cytoplasm (PMID 31115753)
- MitoTEMPO inhibits the reaction [Glucose results in increased positive regulation of reactive oxygen species biosynthetic process], in Human Umbilical Vein Endothelial Cells, Mitochondria (PMID 31115753)
- MitoTEMPO inhibits the reaction [Hydrogen Peroxide results in increased positive regulation of reactive oxygen species biosynthetic process], in Colon, Epithelial Cells, Cell Line, Tumor (PMID 28450277)
- MitoTEMPO inhibits the reaction [[Tetradecanoylphorbol Acetate co-treated with Adenosine Triphosphate] results in increased positive regulation of reactive oxygen species biosynthetic process], in Monocytes, Cell Line, Tumor (PMID 24158569)
- MitoTEMPO inhibits the reaction [[Tetradecanoylphorbol Acetate co-treated with nickel chloride] results in increased positive regulation of reactive oxygen species biosynthetic process], in Monocytes, Cell Line, Tumor (PMID 24158569)
- MitoTEMPO inhibits the reaction [Glucose results in increased positive regulation of release of cytochrome c from mitochondria], in Human Umbilical Vein Endothelial Cells (PMID 31115753)
- MitoTEMPO inhibits the reaction [4-chromone analog results in increased positive regulation of superoxide anion generation], in Gingiva, Cell Line, Tumor (PMID 30256521)
- MitoTEMPO inhibits the reaction [[Cadmium Chloride co-treated with Lipopolysaccharides] results in increased pyroptosis], in Human Umbilical Vein Endothelial Cells (PMID 26809137)
- MitoTEMPO inhibits the reaction [Chlorpyrifos results in increased pyroptosis], in Skin, Keratinocytes, Cell Line (PMID 26435000)
- MitoTEMPO inhibits the reaction [MPO protein results in increased reactive nitrogen species metabolic process], in Cell-Free System (PMID 34085520)
- MitoTEMPO inhibits the reaction [[MPO protein results in increased reactive nitrogen species metabolic process] which results in increased abundance of Hypochlorous Acid], in Cell-Free System (PMID 34085520)
- diphenyleneiodonium promotes the reaction [MitoTEMPO inhibits the reaction [p-tert-butyl catechol results in increased reactive oxygen species biosynthetic process]], in Blood Platelets (PMID 30461186)
- MitoTEMPO inhibits the reaction [Benomyl results in increased reactive oxygen species biosynthetic process], in Bronchi, Epithelial Cells, Cell Line, Transformed (PMID 27784618)
- MitoTEMPO inhibits the reaction [Chlorpyrifos results in increased reactive oxygen species biosynthetic process], in Skin, Keratinocytes, Cell Line (PMID 26435000)
- MitoTEMPO inhibits the reaction [Doxorubicin results in increased reactive oxygen species biosynthetic process], in Heart Ventricles, Myocytes, Cardiac, Cell Line, Mitochondria (PMID 29729358)
- MitoTEMPO inhibits the reaction [p-tert-butyl catechol results in increased reactive oxygen species biosynthetic process], in Blood Platelets (PMID 30461186)
- MitoTEMPO promotes the reaction [diphenyleneiodonium inhibits the reaction [p-tert-butyl catechol results in increased reactive oxygen species biosynthetic process]], in Blood Platelets (PMID 30461186)
- [diphenyleneiodonium co-treated with MitoTEMPO] inhibits the reaction [[bisphenol AF affects reactive oxygen species metabolic process] which results in increased abundance of Reactive Oxygen Species], in Blood Platelets (PMID 33662508)
- MitoTEMPO inhibits the reaction [[Benzo(a)pyrene affects reactive oxygen species metabolic process] which results in increased abundance of Reactive Oxygen Species], in Lung, Epithelial Cells, Cell Line, Mitochondria (PMID 33421718)
- MitoTEMPO inhibits the reaction [[bisphenol AF affects reactive oxygen species metabolic process] which results in increased abundance of Reactive Oxygen Species], in Blood Platelets (PMID 33662508)
- MitoTEMPO inhibits the reaction [[bisphenol S results in increased reactive oxygen species metabolic process] which results in increased abundance of Reactive Oxygen Species], in Human Umbilical Vein Endothelial Cells (PMID 39793866)
- MitoTEMPO inhibits the reaction [[[hydroquinone co-treated with WEHI-539] affects reactive oxygen species metabolic process] which results in increased abundance of Reactive Oxygen Species], in U937 Cells, Mitochondria (PMID 35561756)
- MitoTEMPO inhibits the reaction [Doxorubicin affects regulation of mitochondrial membrane potential], in Heart Ventricles, Myocytes, Cardiac, Cell Line (PMID 29729358)
